Curated chemical-gene interactions, Comparative Toxicogenomics Database
Organism: Mus musculus

Effects on cell and tissue processes:
- the compound results in decreased viral life cycle, in Brain, Cell Line, Tumor (PMID 29511076)
- the compound results in decreased viral RNA genome replication, in Brain, Cell Line, Tumor (PMID 29511076)

Compound: GS-441524 triphosphate (MeSH C000706175)
